tenuecyclamide A (cpd22667) in ModelSEED biochemistry

formula C19H20N6O4S2, charge 0, mass 460.0; SMILES Cc1oc2nc1C(=O)NC(C)c1nc(cs1)C(=O)NC(C)c1nc(cs1)C(=O)N[C@H]2C; InChIKey VSHFFGIAFGCZHA-UEJVZZJDSA-N

MetaCyc CPD-10401

Formed in:
- H2O [inside] + ATP [inside] + tenuecyclamide A [outside] => ADP [inside] + Phosphate [inside] + H+ [inside] + tenuecyclamide A [inside] (rxn18621, EC 3.6.3.23)